OR1N1 (olfactory receptor, family 1, subfamily N, member 1)
Signalling relations curated in SPIKE. Organism: Homo sapiens.

- Member of: Olfactory receptors-F1 (family)